Ingenuity Pathway Analysis of the miRNAs identified as involved in regulation of cardiomyocyte apoptosis (see )
Small molecules, big effects: the role of microRNAs in regulation of cardiomyocyte death. J Skommer, et al. Cell Death Dis. 2014 Jul;5(7):e1325. PMC4123081, F4

Ingenuity Pathway Analysis of the miRNAs identified as involved in regulation of cardiomyocyte apoptosis (see ). The analysis revealed several regulatory nodes, with one particularly interesting being the oestradiol regulation (highlighted in red) of several of the miRNAs

Possible Homo sapiens genes, matched automatically to the figure's text: DUOXA2, SCGB3A1, RAB36, PLAC1, DOCK6, INPP4B, IFNG, SLC16A9, INSRR, LRRC8A, SPRR3, OSBPL7, TMPRSS4, SIRT1, ANGPTL1, IGF1, THEM4, TRPV2, FAM168A, BTN1A1, PROKR1, FOXO6, SEMA6D, FUT6, IP6K3, CLEC4A, TINAG, TK1, UXS1, AFM, CPE, MIR761
